Disease: Juvenile idiopathic arthritis
KEGG disease H01672
Category: Immune system disease

Juvenile idiopathic arthritis (JIA) is one of the most common childhood rheumatic diseases. Clinically, it is defined as arthritis of unknown origin that starts before the age of 16, and persists for at least 6 weeks. Next to a certain genetic predisposition, environmental factors play a role leading to a chronic inflammatory response. JIA is not a single disorder but consists of a heterogeneous group of auto-immune inflammatory diseases. It has variable rates in course and activity of disease. Based on 6 months of clinical symptoms and global prognostic factors, the following clinical subtypes of JIA are recognized: systemic JIA, oligoarthritis, RF-negative polyarthritis, RF-positive polyarthritis, psoriatic JIA, enthesitis- related arthritis, and undifferentiated arthritis. Systemic JIA, also known as Still's disease, is a subtype with strong systemic clinical symptoms. Patients with systemic JIA have, in addition to arthritis, prominent symptoms of systemic inflammation such as spiking fever, rash, pericarditis, peritonitis, lymphadenopathy and organomegaly. A severe and often life-threatening complication occurring in 10-30% of patients with systemic JIA is macrophage activation syndrome. Polymorphisms in the IL6 and in the MIF gene have been found to be associated with susceptibility to the disorder. Based on the known relevance of IL6 in JIA pathophysiology, tocilizumab has been investigated and approved for use in the treatment of systemic and polyarticular JIA.

Genes
IL6 (interleukin 6)
MIF (macrophage migration inhibitory factor)
(JUVAR) LACC1 (laccase domain containing 1)

Pathways
Cytokine-cytokine receptor interaction (hsa04060)
JAK-STAT signaling pathway (hsa04630)

Drugs
Triamcinolone acetonide
Dexamethasone
Dexamethasone sodium phosphate
Hydrocortisone
Hydrocortisone sodium succinate
Prednisolone
Prednisolone sodium phosphate
Prednisone
Sulfasalazine
Methylprednisolone
Methylprednisolone sodium succinate
Methylprednisolone acetate
Naproxen
Naproxen sodium
Corticotropin
Cortisone acetate
Methotrexate
Methotrexate sodium
Celecoxib
Abatacept
Etanercept
Adalimumab
Tocilizumab
Canakinumab
Tofacitinib citrate
Oxaprozin
Naproxen and esomeprazole magnesium

Parent group
Rheumatoid arthritis

Subgroups
Juvenile rheumatoid arthritis
Still's disease
Juvenile arthritis (JUVAR)

Classification
Human diseases in ICD-11 classification > 15 Diseases of the musculoskeletal system or connective tissue > Arthropathies > Inflammatory arthropathies > FA24  Juvenile idiopathic arthritis

Comment
See also H01516 Adult onset Still's disease.

Cross-references
ICD-11: FA24
MeSH: D001171
OMIM: 604302 618795

References
Swart JF et al. Understanding inflammation in juvenile idiopathic arthritis: How immune biomarkers guide clinical strategies in the systemic onset subtype. Eur J Immunol 46:2068-77 (2016) PMID:27461267 [description, marker]
Fishman D et al. The effect of novel polymorphisms in the interleukin-6 (IL-6) gene on IL-6 transcription and plasma IL-6 levels, and an association with systemic-onset juvenile chronic arthritis. J Clin Invest 102:1369-76 (1998) PMID:9769329 [IL6]
Donn RP et al. A novel 5'-flanking region polymorphism of macrophage migration inhibitory factor is associated with systemic-onset juvenile idiopathic arthritis. PMID:11508429 [MIF]
Kallinich T et al. Juvenile arthritis caused by a novel FAMIN (LACC1) mutation in two children with systemic and extended oligoarticular course. Pediatr Rheumatol Online J 14:63 (2016) PMID:27881174 [LACC1]
